Stilbenoid, diarylheptanoid and gingerol biosynthesis (pathway)

ModelSEED model template for Gram-positive bacteria, version 7. Each reaction is followed by the functional roles that bring it into a model.

3 H+ + 3 Malonyl-CoA + 4-Coumaroyl-CoA => 4 CoA + 4 CO2 + Resveratrol (rxn01180; conditional)
3 H+ + 3 Malonyl-CoA + Cinnamoyl-CoA => 4 CoA + 4 CO2 + Pinosylvin (rxn01814; conditional)
UDP-glucose + Curcumin <=> UDP + Curcumin monoglucoside (rxn13967; conditional)
UDP-glucose + Curcumin monoglucoside <=> UDP + Curcumin diglucoside (rxn14103; conditional)